A compound

## Properties
- Formula: C15H12O2
- Exact mass: 224.0837
- Mol weight: 224.25

## Reactions
- this compound <=> 2'-Hydroxychalcone (R02898, EC 5.5.1.6)
- UDP-glucose + this compound <=> UDP + Flavanone 7-O-beta-D-glucoside (R07333, EC 2.4.1.185)
- Chalcone <=> this compound (R07344, EC 5.5.1.6)
- this compound + 2-Oxoglutarate + Oxygen <=> Flavone + Succinate + CO2 + H2O (R07367, EC 1.14.20.5)
- this compound + [Reduced NADPH---hemoprotein reductase] + Oxygen <=> 3'-Hydroxyflavanone + [Oxidized NADPH---hemoprotein reductase] + H2O (R07369, EC 1.14.14.81)
- this compound + 2 [Reduced NADPH---hemoprotein reductase] + 2 Oxygen <=> 3',5'-Dihydroxyflavanone + 2 [Oxidized NADPH---hemoprotein reductase] + 2 H2O (R10069, EC 1.14.14.81)
- this compound + [Reduced NADPH---hemoprotein reductase] + Oxygen <=> 2-Hydroxyflavanone + [Oxidized NADPH---hemoprotein reductase] + H2O (R12218, EC 1.14.14.162)
- this compound + [Reduced NADPH---hemoprotein reductase] + Oxygen <=> Flavone + [Oxidized NADPH---hemoprotein reductase] + 2 H2O (R12276, EC 1.14.19.76)

## Pathways
- Biosynthesis of plant secondary metabolites (map01060)

This compound is Flavanone.
KEGG compound C00766
Also called: 2,3-Dihydroflavone

## Comment
- Generic compound in reaction hierarchy

## Cross-references
- PubChem: 4028
- NIKKAJI: J11.632G
